DLGAP1 (discs, large (Drosophila) homolog-associated protein 1)
Signalling relations curated in SPIKE. Organism: Homo sapiens.

Interacts with: ABL1 [PMID 17474147]; GRB2 [PMID 17474147]; CRK [PMID 17474147]; MTTP [PMID 17474147]; NCK1 [PMID 17474147]; SRC [PMID 17474147]; FYN [PMID 17474147]; AHSA1 [PMID 17474147]; SLK [PMID 17474147]; NCOA1 [PMID 17474147]; PLCG1 [PMID 17474147]; PIK3R1 [PMID 17474147]